Category: 5'-AMP-activated protein kinase beta subunit
Organism: Homo sapiens
Source: UniProt family, family

Members (2):
PRKAB1, PRKAB2